Organism: Mus musculus

Ligands in cell-cell communication lists:
Tnfsf15 (Tumor necrosis factor ligand superfamily member 15): listed by Baccin 2020, Cain 2020, CellChatDB v2, CellTalkDB, ConnectomeDB2025, LIANA mouse consensus, NicheNet v1, Skelly 2018, Yuzwa 2016; VEGI signalling; secreted signaling; KEGG: mmu04060; inferred from the human pair; Cytokine; membrane ligand; curators' verdict: not expressed; PMID 22017439, 11911831
Tnfsf12 (Tumor necrosis factor ligand superfamily member 12): listed by Baccin 2020, Cain 2020, CellTalkDB, LIANA mouse consensus, NicheNet v1, Skelly 2018, Yuzwa 2016; Cytokine; secreted ligand; curators' verdict: not expressed; PMID 11094155

Receptor: Tnfrsf25